Kievitone biosynthesis

Organism: Oryza sativa
Source: Plant Reactome R-OSA-1119569

Parent pathway: Secondary metabolism

kievitone biosynthesis
Kievitone is a complex prenylated isoflavanol and is one of the major phytoalexins present in the subtribe Phaseolinae of the legume family It is induced upon wounding and elicitors.
Developed by Gramene.org

Steps in order:

1. 2'-hydroxygenistein+dimethylallyl-PP->2,3-dehydrokievitone+diphosphate
2'-hydroxygenistein is converted to 2,3-dehydrokievitone by dimethylallyltranstransferase.
Reaction: 2'-hydroxygenistein + DMAPP => 2,3-dehydrokievitone + PPi
Location: cytosol
Catalyst: polyprenyl synthetase (LOC_OS01G50760.1) (LOC4324245) [plastid stroma], dimethylallyltranstransferase activity (EC 2.5.1.1)
Where:
  DMAPP = prenyl diphosphate
Leads to: step 2, step 4

2. 2'-hydroxygenistein+NADPH+H+->dalbergioidin+NADP+
2'-hydroxygenistein is converted to dalbergioidin by an unknown gene product.
Reaction: 2'-hydroxygenistein + NADPH + H+ => NADP+ + dalbergioidin
Location: cytosol
Leads to: step 3

3. dalbergioidin+dimethylallyl-PP->kievitone+diphosphate
Reaction: dalbergioidin + DMAPP => kievitone + PPi
Location: cytosol
Where:
  kievitone = kievitone hydrate

4. 2,3-dehydrokievitone+NADPH->kievitone+NADP+
Reaction: 2,3-dehydrokievitone + NADPH => kievitone + NADP+
Location: cytosol

Members (1): LOC4324245